Curated chemical-gene interactions, Comparative Toxicogenomics Database
Organism: Mus musculus

Effects on cell and tissue processes:
- the compound results in increased negative regulation of cell growth, in Liver, Tumor Cells, Cultured, Heterografts (PMID 37699493)
- the compound results in increased negative regulation of mitotic cell cycle, in Liver, Tumor Cells, Cultured, Heterografts (PMID 37699493)

Compound: yangzheng xiaoji (MeSH C579032)
